Retinochromes (cpd28095) in ModelSEED biochemistry

Synonyms: a retinochrome

MetaCyc Retinochromes

Formed in:
- All-trans-retinal-RALBPs + Metaretinochromes <=> 11C-Retinal-RALBPs + Retinochromes (rxn23610)
Consumed in:
- hn + Retinochromes <=> Metaretinochromes (rxn23609)